Enzyme: sulfoacetaldehyde dehydrogenase (acylating)
EC 1.2.1.81
Class: Oxidoreductases > Acting on the aldehyde or oxo group of donors > With NAD+ or NADP+ as acceptor
Systematic name: 2-sulfoacetaldehyde:NADP+ oxidoreductase (CoA-acetylating)
Also called: SauS

Reaction:
  2-sulfoacetaldehyde + CoA + NADP+ = sulfoacetyl-CoA + NADPH + H+

Reactions in KEGG:
  Sulfoacetaldehyde + CoA + NADP+ <=> Sulfoacetyl-CoA + NADPH + H+ (R09557)

Substrates:
  2-sulfoacetaldehyde; CoA; NADP+

Products:
  sulfoacetyl-CoA; NADPH; H+

Pathways:
  Taurine and hypotaurine metabolism (map00430)

Comment:
  The enzyme is involved in degradation of sulfoacetate. In this pathway the reaction is catalysed in the reverse direction. The enzyme is specific for sulfoacetaldehyde and NADP+.

Orthologs:
  sulfoacetaldehyde dehydrogenase (sauS, K15515)

History:
  EC 1.2.1.81 created 2011

References:
  Weinitschke S et al. Sulfoacetate is degraded via a novel pathway involving sulfoacetyl-CoA and sulfoacetaldehyde in Cupriavidus necator H16. J Biol Chem 285:35249-54 (2010) PMID:20693281
